A KEGG ortholog group

Functional classification
- KEGG Orthology (KO) > Brite Hierarchies > Protein families: genetic information processing > Chaperones and folding catalysts
- KEGG Orthology (KO) > Brite Hierarchies > Protein families: signaling and cellular processes > Exosome
- Chaperones and folding catalysts > Heat shock proteins > HSP60 / Chaperonin
- Exosome > Exosomal proteins > Exosomal proteins of haemopoietic cells  (B-cell, T-cell, DC-cell, reticulocyte, and mast cell)
- Exosome > Exosomal proteins > Exosomal proteins of colorectal cancer cells
- Exosome > Exosomal proteins > Exosomal proteins of bladder cancer cells

Name of this ortholog: T-complex protein 1 subunit zeta
KEGG ortholog K09498
Symbol: CCT6

Genes in model organisms
- Homo sapiens (human): CCT6B, CCT6A
- Mus musculus (house mouse): Cct6a, Cct6b
- Drosophila melanogaster (fruit fly): CCT6
- Caenorhabditis elegans (nematode): cct-6
- Saccharomyces cerevisiae (budding yeast): CCT6
- Arabidopsis thaliana (thale cress): AT3G02530, AT5G16070
- Rattus norvegicus (rat): Cct6a, Cct6b
- Danio rerio (zebrafish): cct6a
- Schizosaccharomyces pombe (fission yeast): cct6
- Oryza sativa japonica (Japanese rice): 4337802

References
- Li WZ et al. Tcp20, a subunit of the eukaryotic TRiC chaperonin from humans and yeast. J Biol Chem 269:18616-22 (1994) PMID:8034610
